Operon: yejO
Organism: Escherichia coli K-12 MG1655
Source: RegulonDB 14.5
Location: 2286390-2290180, reverse strand
Promoter sequences: the transcription start is the capital letter

Genes in order:
1. yejO (b2190): adhesin-like autotransporter YejO

Transcription units:
- yejO, from promoter yejOp, start 1004 from yejO, sequence catccgggccagggtggagcacccatttcgcatcatcaagcgacagttcggcttcgtgaaAgccagatacaaggggttgct. Unrated evidence.
